Cdc45:CDK:DDK:Mcm10:claspin:pre-replicative comple (Cdc45:CDK:DDK:Mcm10:claspin:pre-replicative complex [nucleoplasm])
Signalling relations curated in SPIKE. Organism: Homo sapiens.
Generated from Reactome Cdc45_CDK_DDK_Mcm10_claspin_pre_replicative_complex__nucleoplasm_1. Matched to Reactome Cdc45:CDK:DDK:Mcm10:Activated claspin:pre-replicative complex [nucleoplasm]

- Complex with members: CLSPN, Cdc45:CDK:DDK:Mcm10:pre-replicative complex